Pathway figure: Pharmacogenetics of resistance to cisplatin and other anti-cancer drugs and the role of sphingolipid metabolism
Paper: Pharmacogenetics of resistance to cisplatin and other anti-cancer drugs and the role of sphingolipid metabolism. Stephen Alexander, et al. Methods Mol Biol. ;983:185-204. PMC3988468, F1

Caption: Studies in D. discoideum and those subsequently validated in human cells have shown that altering the balance between ceramide and S-1-P by modulating the levels of sphingosine kinase, sphinginosine-1-phosphate lyase, or ceramide synthase has profound effects on the cytotoxic action of the anti-cancer drug cisplatin. Genetic or pharmacological (sphingosine kinase inhibitors) approaches that elevate ceramide or decrease S-1-P result in increased sensitivity to cisplatin and carboplatin. In contrast, decreasing ceramide or increasing S-1-P results in a loss of sensitivity (increased resistance) to cisplatin. Numbers in parentheses refer to published results.
